Pathway figure: Bupivacaine reduces GlyT1 expression by potentiating the p-AMPKA/BDNF signalling pathway in spinal astrocytes of rats
Paper: Bupivacaine reduces GlyT1 expression by potentiating the p-AMPKα/BDNF signalling pathway in spinal astrocytes of rats. Kaimei Lu, et al. Sci Rep. 2022;12:1378. PMC8792009, F5
Automatic matches of the figure's words to Homo sapiens gene names (unchecked): PRKAA1, PRKAA2, PRKAB1, PRKAB2, PRKAG1, PRKAG2, PRKAG3, BDNF, BDNF-AS, MGAT1, SLC6A9

Caption: Schematic diagram of the signalling pathways involved in bupivacaine induced GlyT1 reduction in spinal astrocytes. Bupivacaine activated AMPK, and increased the expression of the downstream molecule BDNF to inhibit GlyT1 expression.
